Complex: PIK3CD-PIK3R2 complex
Species: Homo sapiens
Database: CORUM
Description: PI3Ks generate lipid second messengers that serve as membrane docking sites for a variety of downstream effector proteins such as protein kinases, regulators of small GTPases, and scaffolding proteins (PMID: 9113989). Class IA phosphoinositide 3-kinases (PI3Ks) are obligate catalytic p110 and regulatory p85 heterodimers. These heterodimers consist of a p110 catalytic subunit (p110alpha/PIK3CA, p110beta/PIK3CB, or p110delta/PIK3CD) bound to any of the distinct regulatory subunits (p85alpha/PIK3R1, p85beta/PIK3R2, or p55/PIK3R3) (PMID: 17470792).
Synonyms: p85beta-p110delta complex
Functions: phosphatidylinositol 3-kinase regulator activity; phosphatidylinositol 3-kinase regulatory subunit binding; phosphatidylinositol 3-kinase catalytic subunit binding
Drugs: Duvelisib inhibits the isoform delta of PI3K which is necessary for cell proliferation and survival and the isoform gamma which is critical for cytokine signaling and the pro-inflammatory response. Owing to its anti-inflammatory responses, duvelisib has promise for inflammatory diseases such as asthma, rheumatoid arthritis, and lupus nephritis (PMID: 28388280). Copanlisib inhibits the catalytic activity of all four PI3Kisoforms (P110alpha, P110beta, P110delta, and P110gamma), with the highest selectivity for the PI3Kalpha and PI3Kdelta isoforms. These isoforms are commonly found in malignant B cells, namely chronic lymphocytic lymphoma (CLL) and diffuse large B cell lymphoma (DLBCL) (PMID: 33889376). Idelalisib is an orally available, small molecule inhibitor of phosphatidylinositol 3-kinase delta (PI3Kdelta), which is an essential component in the B cell signaling pathways that drive migration of B cells to lymph nodes and bone marrow. Inhibition of this pathway inhibits B cell chemotaxis and adherence and reduces cell viability. It is approved for use in combination with rituximab in relapsed or refractory chronic lymphocytic leukemia (CLL) and as monotherapy for relapsed follicular B cell, small lymphocytic lymphoma and indolent non-Hodgkin lymphoma (PMID: 31644147). Umbralisib is an oral, first-in-class dual phosphatidylinositol 3-kinase delta (PI3Kdelta) and casein kinase 1 epsilon (CK1epsilon) inhibitor being developed for the treatment of various haematological malignancies. Umbralisib enhanced the anti-tumour activity of brentuximab, resulting in marked anti-mitotic and cytotoxic effects in Hodgkin-derived cell lines and synergized with carfilzomib to inhibit cap-dependent translation of tumour promoting genes in diffuse large B-cell lymphoma (DLBCL) and mantle cell lymphoma (MCL) cell lines (PMID: 33797740). Leniolisib is structurally unique relative to other approved PI3Kd inhibitors; it is not propeller-shaped. Instead of binding to the specificity pocket, leniolisib uses a tryptophan shelf and stacks with Trp760 in p110delta, whereas the corresponding interaction with Trp780 in p110alpha is prevented, thus conferring specificity for the delta isoform (PMID: 37777067).
Cell line: human tissue
Purification: far western blotting; western blot
Reference: PMID 9113989

Subunits (2):
- PIK3CD (phosphatidylinositol-4,5-bisphosphate 3-kinase catalytic subunit delta): Phosphatidylinositol 4,5-bisphosphate 3-kinase catalytic subunit delta isoform; 1 copies
- PIK3R2 (phosphoinositide-3-kinase regulatory subunit 2): Phosphatidylinositol 3-kinase regulatory subunit beta; 1 copies
